# acyl-CoA:malonyl-CoA C-acyltransferase (decarboxylating, oxoacyl- and enoyl-reducing, NADH, very-long-chain acyl-CoA forming)
KEGG reaction R13255

[Equation]
Acetyl-CoA + n Malonyl-CoA + n NADPH + n NADH + 2n H+ <=> Very-long-chain acyl-CoA + n CoA + n CO2 + n NADP+ + n NAD+ + n H2O

[Compounds]
H2O (C00001, H2O)
NAD+ (C00003, C21H28N7O14P2)
NADH (C00004, C21H29N7O14P2)
NADPH (C00005, C21H30N7O17P3)
NADP+ (C00006, C21H29N7O17P3)
CoA (C00010, C21H36N7O16P3S)
CO2 (C00011, CO2)
Acetyl-CoA (C00024, C23H38N7O17P3S)
H+ (C00080, H)
Malonyl-CoA (C00083, C24H38N7O19P3S)
Very-long-chain acyl-CoA (C20876, C26H43N7O17P3SR)

[Enzymes]
(EC 2.3.1.-)

[Orthologs]
fatty acid synthase, bacteria type (fas, K11533)

[Comment]
Type I fatty acid synthase, bacteria type
multi-step reaction

[References]
PaweLczyk J and Kremer L. The Molecular Genetics of Mycolic Acid Biosynthesis. Microbiol Spectr 2:MGM2-0003-2013 (2014) PMID:26104214
Gago G et al. Fatty acid biosynthesis in actinomycetes. FEMS Microbiol Rev 35:475-97 (2011) PMID:21204864
Marrakchi H et al. Mycolic acids: structures, biosynthesis, and beyond. Chem Biol 21:67-85 (2014) PMID:24374164
Quemard A. New Insights into the Mycolate-Containing Compound Biosynthesis and Transport in  Mycobacteria. Trends Microbiol 24:725-738 (2016) PMID:27268593
